Organism: Pyrobaculum neutrophilum (strain DSM 2338 / JCM 9278 / NBRC 100436 / V24Sta) (Thermoproteus neutrophilus)

Sub-pathway: L-lysine from L-alpha-aminoadipate (Thermus route)
Step 2 of 5: Putative [LysW]-aminoadipate/[LysW]-glutamate kinase, gene lysZ (Tneu_1836), UniProt B1YB53, EC 2.7.2.17, 2.7.2.19
  [amino-group carrier protein]-C-terminal-N-(1,4-dicarboxybutan-1-yl)-L-glutamine + ATP = [amino-group carrier protein]-C-terminal-N-(1-carboxy-5-phosphooxy-5-oxopentan-1-yl)-L-glutamine + ADP [RHEA:41944]
  [amino-group carrier protein]-C-terminal-gamma-(L-glutamyl)-L-glutamate + ATP = [amino-group carrier protein]-C-terminal-gamma-(5-phospho-L-glutamyl)-L-glutamate + ADP [RHEA:52632]
  Location: Cytoplasm
  Function: Involved in both the arginine and lysine biosynthetic pathways. Phosphorylates the LysW-bound precursors glutamate (for arginine biosynthesis), respectively alpha-aminoadipate (for lysine biosynthesis).
  Evidence for the pathway: by sequence model
Step 3 of 5: Putative [LysW]-L-2-aminoadipate/[LysW]-L-glutamate phosphate reductase, gene lysY (Tneu_1837), UniProt B1YB54, EC 1.2.1.103, 1.2.1.106
  [amino-group carrier protein]-C-terminal-N-(1-carboxy-5-oxopentan-1-yl)-L-glutamine + phosphate + NADP(+) = [amino-group carrier protein]-C-terminal-N-(1-carboxy-5-phosphooxy-5-oxopentan-1-yl)-L-glutamine + NADPH + H(+) [RHEA:41948]
  [amino-group carrier protein]-C-terminal-gamma-(L-glutamyl-5-semialdehyde)-L-glutamate + phosphate + NADP(+) = [amino-group carrier protein]-C-terminal-gamma-(5-phospho-L-glutamyl)-L-glutamate + NADPH + H(+) [RHEA:52668]
  Location: Cytoplasm
  Evidence for the pathway: by sequence model

Pathway: L-lysine biosynthesis via AAA pathway (amino-acid biosynthesis) in Pyrobaculum neutrophilum (strain DSM 2338 / JCM 9278 / NBRC 100436 / V24Sta) (Thermoproteus neutrophilus).
